# Rps6ka5

Organism: Mus musculus
Source: iPTMnet
Note: the organism is that of the substrates

Substrates (phosphorylation sites) (1):
- Atf1 (activating transcription factor 1): S63 (SIGNOR); PMID 11909979
